Operon: yecT
Organism: Escherichia coli K-12 MG1655
Source: RegulonDB 14.5
Location: 1961972-1962460, forward strand
Promoter sequences: the transcription start is the capital letter

Genes in order:
1. yecT (b1877): protein YecT

Transcription units:
- yecT, from promoter yecTp, start -37 from yecT, sequence tggacatgccattgttttctcactgttggataagaggccagaagcgtaatatccggccccAgggaaacgataacggttgaa; activated by RcsB-BglJ. Weak evidence.
